FGD4: pathway-derived functional interactions
Reactome functional interaction network. Organism: Homo sapiens.

- FGD4 acts on [catalysis] CDC42, RAC1, RHOA, RHOB, RHOC.